Pathway figure: Schematic depicting protective signaling of febuxostat in I/R-induced apoptosis
Paper: Febuxostat pretreatment attenuates myocardial ischemia/reperfusion injury via mitochondrial apoptosis. Shulin Wang, et al. J Transl Med. 2015;13:209. PMC4489215, F7
Automatic matches of the figure's words to Homo sapiens gene names (unchecked): BAX, BAK1, BCL2, BCL2L1

Caption: Schematic depicting protective signaling of febuxostat in I/R-induced apoptosis. Febuxostat inhibits the mitochondrial apoptotic pathway by reducing ROS production and modulating Bcl-2 family proteins.
